Pathway: tetrahydrofolylpolyglutamate biosynthesis
Organism: Schizosaccharomyces pombe (strain 972 / ATCC 24843) (Fission yeast)

Class: Cofactor biosynthesis

Member: Probable dihydrofolate synthetase, gene fol3, UniProt Q9UTD0, EC 6.3.2.12
  7,8-dihydropteroate + L-glutamate + ATP = 7,8-dihydrofolate + ADP + phosphate + H(+) [RHEA:23584]
  Function: Glutamate-adding enzyme which catalyzes the binding of the first glutamyl side chain to dihydropteroate. Leads to the de nove synthesis of tetrahydrofolate. de novo (By similarity).
Member: Probable folylpolyglutamate synthase, gene met7, UniProt O74742, EC 6.3.2.17
  (6S)-5,6,7,8-tetrahydrofolyl-(gamma-L-Glu)(n) + L-glutamate + ATP = (6S)-5,6,7,8-tetrahydrofolyl-(gamma-L-Glu)(n+1) + ADP + phosphate + H(+) [RHEA:10580]
  Cofactors: a monovalent cation
  Location: Mitochondrion inner membrane. Mitochondrion matrix. Cytoplasm
